Category: Similar levels
Organism: Homo sapiens
Source: UniProt tissue, tissue

Members (6):
1. ATG5, FKTN, GLT6D1, IL12RB2, NF2, ORAI1